EC 3.2.1.20: alpha-glucosidase (BRENDA) (part 19 of 27)
Reaction: Hydrolysis of terminal, non-reducing (1->4)-linked alpha-D-glucose residues with release of D-glucose

Post-translational modification:
- glycoprotein; Glycine max, Equus caballus, Dysdercus peruvianus, Aspergillus nidulans, Thermus thermophilus HB8, Thermus thermophilus HB27, Geobacillus sp. HTA-462 [Yamasaki 1985b, Giudicelli 1980, Silva 1995, Kato 2002, Alarico 2008, Shirai 2008]
- glycoprotein (14% carbohydrate content); Thermochaetoides thermophila [Giannesi 2006]
- glycoprotein (40% carbohydrate. Glucose and, to a lesser extent, galactose and fucose); Amylomyces rouxii [Flores-Carreon 1972]
- glycoprotein (N-glycosylation, 12% carbohydrate content); Phaffia rhodozyma [Marin 2006]
- glycoprotein (N-linked glycosylation, seven phosphorylation sites. Phosphorylation of the mannose residues ensures efficient transport of the enzyme to the lysosomes via the mannose 6-phosphate receptor); Homo sapiens [Hermans 1993]
- glycoprotein (about 7.4% carbohydrate content); Apis mellifera [Nishimoto 2001]
- glycoprotein (alpha-glucosidase I contains 15% carbohydrate); Apis cerana japonica [Wongchawalit 2006]
- glycoprotein (alpha-glucosidase I contains 5.5% neutral sugar, alpha-glucosidase II contains 3.4% neutral sugar); Oryza sativa [Yamasaki 1980]
- glycoprotein (alpha-glucosidase II is a glycoprotein); Drosophila melanogaster [Tanimura 1979]
- glycoprotein (contains 17.5% hexoses); Rattus norvegicus [Reiss 1981]
- glycoprotein (contains 2.8% carbohydrate. The oligosaccharide moiety is composed of mannose and N-acetylglucosamine in a molar ratio of 6.7:2); Tetrahymena pyriformis [Banno 1985]
- glycoprotein (contains 20% sugar by weight); Rattus norvegicus [Flanagan 1978]
- glycoprotein (contains 23% carbohydrate by weight); Homo sapiens [Chadalavada 1997]
- glycoprotein (contains 25.5% carbohydrate); Aspergillus niger [Kita 1991]
- glycoprotein (contains 4.1% neutral mannose); Mucor racemosus [Yamasaki 1977c]
- glycoprotein (contains about 50% carbohydrate); Saccharomyces logos [Chiba 1973]
- glycoprotein (extracellular enzyme and cell-wall bound enzyme are glycoproteins. N-linked carbohydrate accounts for 12% of the total mass); Saccharomycopsis fibuligera [Reiser 1995]
- glycoprotein (mannose is the sole constituent of neutral sugar); Mucor javanicus [Yamasaki 1976a]
- glycoprotein (one mol of enzyme contains 55.1 mol of mannose, 3.2 mol of glucosamine and 5.4 mol of glucose. Mannose and glucosamine are covalently bound to the enzyme, Man(GlcNAc)2Asn linkage); Aspergillus fumigatus [Rudick M.J.; Elbein 1974]
- glycoprotein (presence of high mannose type oligosaccharides); Homo sapiens [Tsuji 1988]
- glycoprotein (recombinant N-terminal catalytic subunit secreted from transformed S2 cells); Homo sapiens [Sim 2008]
- glycoprotein (the extracellular enzyme is hyperglycosylated and contains 88% carbohydrate, mainly N-glycosylation, overview, deglycosylation decreases the heat stability and susceptibility to proteolysis); Schizosaccharomyces pombe [Okuyama 2005]
- glycoprotein (the intracellular enzyme contains 29 mol of mannose and 6 mol of glucosamine per mol of enzyme); Aspergillus niger [Rudick 1979]
- glycoprotein (the wild-type enzyme contains over 35% more sugar than the recombinant enzyme); Aspergillus niger [Ogawa 2006]
- proteolytic modification (the 110000 Da precursor is an intrinsic membrane protein, which is transported into lysosomes after solubilization by proteolysis); Homo sapiens [Tsuji 1988]

Variants:
- ablation of maltase-glucoamylase gene expression by homologous recombination in Sv/129 mice, genotyping and phenotyping, overview; Mus musculus [Quezada-Calvillo 2007a]
- biotransformation of starch using the alpha-transglucosidase-producing Geobacillus stearothermophilus U2. 5 l and 20 l scale fermentations are performed. After isolation and purification, liquid alpha-glucosidase preparations are obtained. Through covalent cross-linking and adsorption cross-linking using magnetic chitosan microspheres as the carrier and glutaraldehyde as the crosslinking agent, the conditions for immobilization of alpha-glucosidase on chitosan are determined. Isomaltooligosaccharides (IMOs) are prepared using chitosan membrane-immobilized alpha-glucosidase, beta-amylase, pullulanase, fungal alpha-amylase and starch as substrate. The mixed syrup that contains IMOs is evaluated and analyzed by thin-layer chromatography (TLC) and high-performance liquid chromatography (HPLC). In addition, small-scale preparation of IMOs is performed. Method, overview; Geobacillus stearothermophilus [Chen 2018]
- construction of a gene constructs in which the aglA gene is fused to glycosylphosphatidylinositol anchor sequences, from the yeast SED1 gene, that determine the covalent binding of the hybrid protein to the cell membrane, for that yeast cells can be used directly as the catalytic agent to produce isomaltooligosaccharides (IMOs). The resulting hybrid enzymes are stably attached to the cell surface. The cells from cultures of recombinant yeast strains expressing aglA-SED1 constructions can be used to produce IMOs in successive batches; Aspergillus niger [Casa-Villegas 2017]
- construction of chimeric maltase/isomaltase mutant enzymes, mutants D215A, V216T, G217A, and S218G of isomaltase are constructed mimicking the maltase sequence, isomaltase mutant V216T shows the same substrate specificity for maltose and isomaltose, while the wild-type isomaltase is not active with maltose and the wild-type maltase is not active with isomaltose, overview; Saccharomyces cerevisiae [Yamamoto 2004]
- construction of transgenic potato plants, transformation of the antisense construct via Agrobacterium tumefaciens infection, gene is cloned under the control of CaMV S35 promotor, the gene is down-regulated in transgenic plants showing no obvious phenotype, but showing reduced content of sucrose and increased content of fructose and glucose in tubers; Solanum tuberosum [Taylor 2001]
- digestion of gelatinized maize starch with N- and C-terminal subunits of recombinant maltase-glucoamylase of varying amounts and digestion periods. Without the aid of amylase-amylase, C-terminal subunit of maltase-glucoamylase demonstrates an unexpected rapid and high digestion degree near 80%, while other subunits show 20 to 30% digestion, suggesting that the C-terminal subunit of maltase-glucoamylase assists alpha-amylase in digesting starch molecules and potentially may compensate for developmental or pathological amylase deficiencies; Homo sapiens [Lin 2012]
- enzyme immobilization onto an epoxy-activated resin (Eupergit C), improved synthesis of isomaltooligosaccharides (IMOs) using immobilized alpha-glucosidase in organic-aqueous media, method optimization, overview. An immobilization efficiency of 79.61% is obtained under the condition of pH 6.0, ionic strength of 2.0 M, and 30 mg of protein/g of resin. The butyl acetate-aqueous biphasic system significantly improves the catalytic activity of the immobilized enzyme and the yield of IMOs. The highest yield of IMOs (50.83% w/w) is obtained at pH 4.5 and 55°C in a butyl acetate/buffer system (25:75 v/v); Aspergillus niger [Wang 2017a]
- identification of eight novel mutations of the acid alpha-glucosidase gene causing the infantile or juvenile form of glycogen storage disease type II; Homo sapiens [Wan 2008]
- preparation of the AglU-displaying Pichia pastoris whole-cell biocatalyst for optimized synthesis of isomaltooligosaccharides (IMOs). IMOs are a mixture that includes isomaltose (IG2), panose (P), and isomaltotriose (IG3). The recombinant Aspergillus niger enzyme expressed from Pichia pastoris has a high reaction efficiency and operational stability, method optimization and evaluation, overview. IMOs synthesis by transglycosylation, best at pH 4.0 and 55-60°C; Aspergillus niger [Zhao 2017]
- protein production method optimization and evaluation of a microfiltration membrane bioreactor to improve the control of the concentration of key components in the growth of recombinant Escherichia coli strain BL21(DE3) cells expressing the enzyme, influence of medium composition and inducers, overview; Saccharolobus solfataricus [Schiraldi 2000]
- site-specific GK24 alpha-glucosidase mutant with the LGEHNLPP peptide of the HB27 enzyme; Thermus thermophilus HB27 [Alarico 2008]
- site-specific mutant of HB27 alpha-glucosidase with the EPTAYHTL peptide of the strain GK24. aglH::Kan, disruption mutant to investigate the specific role of this enzyme in strain HB27 and study the organism's adaptation to specific nutritional conditions, disruption of the alpha-glucosidase gene significantly affects the growth of Thermus thermophilus HB27; Thermus thermophilus HB27 [Alarico 2008]
- A200V (site-directed mutagenesis, the mutant is almost inactive); Geobacillus stearothermophilus [Tsujimoto 2007]
- A200V/S202N/H203M (site-directed mutagenesis, the mutant shows altered substrate specificity and highly reduced activity compared to the wild-type enzyme); Geobacillus stearothermophilus [Tsujimoto 2007]
- A445P increased activity, enzyme mutants responsive to 1-deoxynojirimycin; Homo sapiens [Flanagan 2009]
- A610V increased activity, enzyme mutants responsive to 1-deoxynojirimycin; Homo sapiens [Flanagan 2009]
- D408G transglycosylation efficiency is improved. The mutant enzyme catalyzes the formation of a specific product from 4-nitrophenyl-alpha-D-glucopyranoside with a yield of 42.5% without further hydrolysis, while the wild-type enzyme produces two 4-nitrophenyl-alpha-D-glucopyranoside products at low yields; Thermoplasma acidophilum [Hwang 2012]
- E173S (mutation with loss of al alpha-glucosidase activity, but the mutant protein exhibits no alpha-galactosidase activtiy); Erwinia rhapontici [Hall 2009]
- E173S (site-directed mutagenesis); Erwinia rhapontici [Hall 2009]
- E173S/I174V (mutation with loss of al alpha-glucosidase activity, but the mutant protein exhibits no alpha-galactosidase activtiy); Erwinia rhapontici [Hall 2009]
- E173S/I174V (site-directed mutagenesis); Erwinia rhapontici [Hall 2009]
- E257A (site-directed mutagenesis, mutation of a catalytic residue, inactive mutant); Alkalihalophilus pseudofirmus [Wang 2017b]
- E579K increased activity, enzyme mutants responsive to 1-deoxynojirimycin; Homo sapiens [Flanagan 2009]
- G377R increased activity, enzyme mutants responsive to 1-deoxynojirimycin; Homo sapiens [Flanagan 2009]
- G549R increased activity, enzyme mutants responsive to 1-deoxynojirimycin; Homo sapiens [Flanagan 2009]
- H243A (kcat/Km is 23% lower than wild-type value, the iron content is about 55% compared to wild-type enzyme); Ferroplasma acidiphilum [Ferrer 2005]
- H275A (kcat/Km is slighly higher than wild-type value, the iron content is similar to that of the wild-type enzyme); Ferroplasma acidiphilum [Ferrer 2005]
- H277A (kcat/Km is slighly lower than wild-type value, the iron content is similar to that of the wild-type enzyme); Ferroplasma acidiphilum [Ferrer 2005]
- H325A (kcat/Km is slighly higher than wild-type value, the iron content is similar to that of the wild-type enzyme); Ferroplasma acidiphilum [Ferrer 2005]
- H390A (kcat/Km is 98% lower than wild-type value, contains no iron); Ferroplasma acidiphilum [Ferrer 2005]
- H41A (kcat/Km is slighly higher than wild-type value, the iron content is similar to that of the wild-type enzyme); Ferroplasma acidiphilum [Ferrer 2005]
- H47A (kcat/Km is 25% lower than wild-type value, the iron content is about 85% compared to wild-type enzyme); Ferroplasma acidiphilum [Ferrer 2005]
- H612Q increased activity, enzyme mutants responsive to 1-deoxynojirimycin; Homo sapiens [Flanagan 2009]
- H9A (kcat/Km is slighly higher than wild-type value, the iron content is similar to that of the wild-type enzyme); Ferroplasma acidiphilum [Ferrer 2005]
- I174V (mutation with loss of al alpha-glucosidase activity, but the mutant protein exhibits no alpha-galactosidase activtiy); Erwinia rhapontici [Hall 2009]
- I174V (site-directed mutagenesis); Erwinia rhapontici [Hall 2009]
- K285P (site-directed mutagenesis, the mutant shows increased thermostability but no distinct changes in its secondary structure compared to the wild-type enzyme); Caldanaerobacter subterraneus subsp. tengcongensis [Zhou 2010]
- L152P (site-directed mutagenesis, the mutant shows increased thermostability but no distinct changes in its secondary structure compared to the wild-type enzyme); Caldanaerobacter subterraneus subsp. tengcongensis [Zhou 2010]
- L552P increased activity, enzyme mutants responsive to 1-deoxynojirimycin; Homo sapiens [Flanagan 2009]
- M519V increased activity, enzyme mutants responsive to 1-deoxynojirimycin; Homo sapiens [Flanagan 2009]
- N208P (site-directed mutagenesis, the mutant shows no increased thermostability compared to the wild-type enzyme); Caldanaerobacter subterraneus subsp. tengcongensis [Zhou 2010]
- N258P (site-directed mutagenesis, the mutant shows altered substrate specificity compared to the wild-type enzyme with reduced activity against maltose and increased activity against isomaltose); Geobacillus stearothermophilus [Tsujimoto 2007]
- N470del increased activity, enzyme mutants responsive to 1-deoxynojirimycin; Homo sapiens [Flanagan 2009]
- N513E (the mutation interferes with posttranslational modification and the intracellular transport of the alpha-glucosidase precursor); Homo sapiens [Hermans 1991]
- N694A (site-directed mutagenesis, the mutant shows altered transglucosylation activity compared to the wild-type); Aspergillus niger [Ma 2017]
- N694F (site-directed mutagenesis, the mutant shows altered transglucosylation activity compared to the wild-type, the pH optimum is increased compared to the wild-type enzyme); Aspergillus niger [Ma 2017]
- N694L (site-directed mutagenesis, the mutant shows altered transglucosylation activity compared to the wild-type, the pH optimum is increased and the thermal stability slightly reduced compared to the wild-type enzyme); Aspergillus niger [Ma 2017]
- N694W (site-directed mutagenesis, the mutant shows altered transglucosylation activity compared to the wild-type); Aspergillus niger [Ma 2017]
- P266S increased activity, enzyme mutants responsive to 1-deoxynojirimycin; Homo sapiens [Flanagan 2009]
- P285R increased activity, enzyme mutants responsive to 1-deoxynojirimycin; Homo sapiens [Flanagan 2009]
- P545L increased activity, enzyme mutants responsive to 1-deoxynojirimycin; Homo sapiens [Flanagan 2009]
- S529V increased activity, enzyme mutants responsive to 1-deoxynojirimycin; Homo sapiens [Flanagan 2009]
- T430P (site-directed mutagenesis, the mutant shows increased thermostability but no distinct changes in its secondary structure compared to the wild-type enzyme); Caldanaerobacter subterraneus subsp. tengcongensis [Zhou 2010]
- V466G increased activity, enzyme mutants responsive to 1-deoxynojirimycin; Homo sapiens [Flanagan 2009]
- Y455F increased activity, enzyme mutants responsive to 1-deoxynojirimycin; Homo sapiens [Flanagan 2009]
- Y575S increased activity, enzyme mutants responsive to 1-deoxynojirimycin; Homo sapiens [Flanagan 2009]

Subunits:
- 1 * 28316, calculated from sequence; Ferroplasma acidiphilum [Golyshina 2006]
- 1 * 40505, calculated from sequence; Ferroplasma acidiphilum [Golyshina 2006]
- 1 * 42000, SDS-PAGE; Ferroplasma acidiphilum [Golyshina 2006]
- 1 *28000, SDS-PAGE; Ferroplasma acidiphilum [Golyshina 2006]
- 130000, alpha-glucosidase III, SDS-PAGE; Aspergillus awamori [Yamasaki 1977a]
- 3 bands detected by SDS-PAGE of alpha-glucosidase I: 130000 Da, 210000 Da and 330000 Da. A major band of 135000 Da and a minor band of 145000 Da is detected by SDS-PAGE of alpha-glucosidase II; Rattus norvegicus [Muto 1990]
- alpha-glucosidases structure comparisons, overview; Aspergillus niger [Ma 2017]
- building structural models of complexes of the catalytic domain of the enzyme with the imino sugars bound to its active site by homology modeling, and examination of the molecular interaction between them. The active-site pocket is composed of residues D404, I441, W481, W516, D518, M519, R600, D616, F649, and H674; Homo sapiens [Yoshimizu 2008]
- comparisons of the GSJ structure with that of other GH13 enzymes with different catalytic activities reveals that the catalytic cleft of GSJ is widely opened when compared with the homologues; Geobacillus sp. HTA-462 [Shirai 2008]
- monomer fold, overview; Saccharolobus solfataricus [Ernst 2006]
- secondary structure of wild-type and mutant enzymes and three-dimensional structure modeling, overview; Caldanaerobacter subterraneus subsp. tengcongensis [Zhou 2010]
- the enzyme contains an N-terminal subunit, NtMGAM, that is proximal to the membrane-bound end and a C-terminal luminal subunit, CtMGAM, determination of the structure of the N-terminal catalytic subunit and basis of inhibition and substrate specificity, overview, NtMGAM has five major structural domains: a trefoil type-Pdomain, residues 1-51, an N-terminal beta-sandwich domain, residues 52-269, a catalytic (beta/alpha)8 barrel domain, residues 270-651, with two inserted loops (i.e. insert 1, residues 367-416, and insert 2, residues 447-492, protruding out between beta3 and alpha3 and between beta4 and alpha4, respectively) a proximal C-terminal domain, residues 652-730, and a distal C-terminal domain, residues 731-868, both with beta-sandwich topologies, structure comparison with other glycosyl hydrolase family 31 enzymes, overview; Homo sapiens [Sim 2008]
- the enzyme contains four conserved regions I-IV; Geobacillus stearothermophilus [Tsujimoto 2007]
- the subunits are stably aggregated to each other even at high salt concentrations of 0.5 M; Mortierella alliacea [Tanaka 2002]
- x * 100000-105000, isozymes 1 and 2, SDS-PAGE; Trichomonas vaginalis [Ter Kuile 2000]
- x * 105000, alpha-glucosidase II-1, SDS-PAGE; Vigna radiata [Yamasaki 1979]
- x * 110000, SDS-PAGE; Malbranchea cinnamomea [Gupta 1993]
- x * 110000, recombinant enzyme, SDS-PAGE; Homo sapiens [Fuller 1995]
- x * 12000, SDS-PAGE; Bacillus cereus [Yamasaki 1974]
- x * 120000, SDS-PAGE; Talaromyces purpureogenus, Thermococcus sp. [Yamasaki 1976b, Piller 1996]
- x * 125000, SDS-PAGE; Aspergillus niger [Kita 1991]
- x * 1250000, alpha-glucosidase I, SDS-PAGE; Aspergillus awamori [Yamasaki 1977a]
- x * 131000, maltase, SDS-PAGE; Aspergillus niger [Brizova 1992]
- x * 140000, alpha-glucosidase II, SDS-PAGE; Aspergillus awamori [Yamasaki 1977a]
- x * 145000, alpha-glucoamylase IIa, SDS-PAGE; Sus scrofa [Suzuki 1985a]
- x * 145000, alpha-glucosidase I, SDS-PAGE; Vigna radiata [Yamasaki 1979]
- x * 150000, alpha-glucosidase Ia, SDS-PAGE; Sus scrofa [Suzuki 1985a]
- x * 27000, SDS-PAGE; Bacillus amyloliquefaciens [Urlaub 1978]
- x * 335000, SDS-PAGE; Rattus norvegicus [Reiss 1981]
- x * 40000 + x * 60000, maltase, SDS-PAGE; Bacillus licheniformis [Kelly 1986]
- x * 40000, alpha-glucosidase I, SDS-PAGE; Allium fistulosum [Suzuki 1984]
- x * 41000, alpha-glucosidase II, SDS-PAGE; Allium fistulosum [Suzuki 1984]
- x * 45000, SDS-PAGE; Geobacillus thermodenitrificans [Ezeji 2006]
- x * 49000, alpha-glucosidase III, SDS-PAGE; Allium fistulosum [Suzuki 1984]
- x * 51000, SDS-PAGE; Lentinula edodes [Yamasaki 1978]
- x * 53000, SDS-PAGE; Beta vulgaris [Yamasaki 1991]
- x * 54000; Purpureocillium lilacinum [Kobayashi 2003]
- x * 57000, SDS-PAGE; Ferroplasma acidiphilum [Ferrer 2005]
- x * 57300, calculated from sequence; Ferroplasma acidiphilum [Ferrer 2005]
- x * 60000, SDS-PAGE; Thermus caldophilus [Nashiru 2001]
- x * 63000, SDS-PAGE; Bacillus licheniformis, Saccharomyces cerevisiae [Thirunavukkarasu 1984, Dimitrijevic 2012]
- x * 64000, SDS-PAGE; Bacillus sp. (in: Bacteria) [Nakao 1994]
- x * 65000, alpha-glucosidase II-2, SDS-PAGE; Vigna radiata [Yamasaki 1979]
- x * 67000, SDS-PAGE; Bifidobacterium longum subsp. Longum [Kim 2017]
- x * 70000, SDS-PAGE; Thermomonospora curvata, Cyberlindnera fabianii [Janda 1997, Kato 2011]
- x * 70500, SDS-PAGE; Sulfurisphaera tokodaii [Park 2013]

References:
[Yamasaki 1977a] Yamasaki, Y.; Suzuki, Y.; Ozawa, J. Three forms of alpha-glucosidase and a glucoamylase from Aspergillus awamori (1977), Agric. Biol. Chem., 41, 2149-2161.
[Muto 1990] Muto, N.; Nakamura, T.; Yamamoto, I. Enzymatic formation of a nonreducing L-ascorbic acid alpha-glucoside: purification and properties of alpha-glucosidases catalyzing site-specific transglucosylation from rat small intestine (1990), J. Biochem., 107, 222-227.
[Tsuji 1988] Tsuji, A.; Suzuki, Y. Solubilization of membrane-bound acid alpha-glucosidase by proteolysis (1988), Biochem. Biophys. Res. Commun., 151, 1358-1363.
[Kelly 1986] Kelly, C.T.; Giblin, M.; Fogarty, W.M. Resolution, purification, characterization of two extracellular glucohydrolases, alpha-glucosidase and maltase, of Bacillus licheniformis (1986), Can. J. Microbiol., 32, 342-347.
[Suzuki 1985a] Suzuki, Y.; Uchida, K. Multiple forms of alpha-glucosidase from pig duodenum (1985), Agric. Biol. Chem., 49, 1573-1581.
[Yamasaki 1985b] Yamasaki, Y.; Konno, H. Two forms of alpha-glucosidase from soybean callus (1985), Agric. Biol. Chem., 49, 849-850.
[Banno 1985] Banno, Y.; Nozawa, Y. Purification and characterization of lysosomal alpha-glucosidase secreted by eukaryote Tetrahymena (1985), J. Biochem., 97, 409-418.
[Thirunavukkarasu 1984] Thirunavukkarasu, M.; Priest, F.G. Purification and characterization of an extracellular and a cellular alpha-glucosidase from Bacillus licheniformis (1984), J. Gen. Microbiol., 130, 3135-3141.
[Suzuki 1984] Suzuki, Y.; Uchida, K. Three forms of alpha-glucosidase from welsh onion (Allium fistulosum L.) (1984), Agric. Biol. Chem., 48, 1343-1345.
[Brizova 1992] Brizova, K.; Kralova, B.; Demnerova, K. Isolation and characterization of alpha-glucosidase from Aspergillus niger (1992), J. Chromatogr., 593, 125-131.
[Reiss 1981] Reiss, U.; Sacktor, B. Kidney brush border membrane maltase: purification and properties (1981), Arch. Biochem. Biophys., 209, 342-348.
[Yamasaki 1980] Yamasaki, Y.; Suzuki, Y. Two forms of alpha-glucosidase from rice seeds at the milky stage (1980), Agric. Biol. Chem., 44, 707-715.
[Yamasaki 1979] Yamasaki, Y.; Suzuki, Y. Purification and properties of three forms of alpha-glucosidase from germinated green gram (Phaseolus vidissimus Ten.) (1979), Agric. Biol. Chem., 43, 481-489.
[Rudick 1979] Rudick, M.J.; Fitzgerald, Z.E.; Rudick, V.L. Intra- and extracellular forms of alpha-glucosidase from Aspergillus niger (1979), Arch. Biochem. Biophys., 193, 509-520.
[Tanimura 1979] Tanimura, T.; Kitamura, K.; Fukuda, T.; Kikuchi, T. Purification and partial characterization of three forms of alpha-glucosidase from the fruit fly Drosophila melanogaster (1979), J. Biochem., 85, 123-130.
[Yamasaki 1978] Yamasaki, Y.; Suzuki, Y. Purification and properties of alpha-glucosidase and glucoamylase from Lentinus edodes (Berk.) Sing. (1978), Agric. Biol. Chem., 42, 971-980.
[Urlaub 1978] Urlaub, H.; Woeber, G. alpha-Glucosidase, a membrane-bound enzyme of alpha-glucan metabolism in Bacillus amyloliquefaciens. Purification and partial characterization (1978), Biochim. Biophys. Acta, 522, 161-173.
[Yamasaki 1977c] Yamasaki, Y.; Suzuki, Y.; Ozawa, J. Certain properties of alpha-glucosidase from Mucor racemosus (1977), Agric. Biol. Chem., 41, 1559-1565.
[Yamasaki 1976a] Yamasaki, Y.; Suzuki, Y.; Ozawa, J. Certain properties of crystalline alpha-glucosidase from Mucor javanicus (1976), Agric. Biol. Chem., 40, 1909-1915.
[Yamasaki 1976b] Yamasaki, Y.; Suzuki, Y.; Ozawa, J. Purification and properties of alpha-glucosidase from Penicillium purpurogenum (1976), Agric. Biol. Chem., 40, 669-676.
[Yamasaki 1974] Yamasaki, Y.; Suzuki, Y. Purification and properties of alpha-glucosidase from Bacillus cereus (1974), Agric. Biol. Chem., 38, 443-454.
[Rudick M.J.; Elbein 1974] Rudick M.J.; Elbein, A.D. Glycoprotein enzymes secreted by Aspergillus fumigatus. Purification and properties of alpha-glucosidase (1974), Arch. Biochem. Biophys., 161, 281-290.
[Chiba 1973] Chiba, S.; Saeki, T.; Shimomura, T. Purification and some properties of Saccharomyces logos alpha-glucosidase (1973), Agric. Biol. Chem., 37, 1823-1829.
[Flores-Carreon 1972] Flores-Carreon, A.; Ruiz-Herrera, J. Purification and characterization of alpha-glucosidase from Mucor rouxii (1972), Biochim. Biophys. Acta, 258, 496-505.
[Giudicelli 1980] Giudicelli, J.; Emiliozzi, R.; Vannier, C.; de Burlet, G.; Sudaka, P. Purification by affinity chromatography and characterization of a neutral alpha-glucosidase from horse kidney (1980), Biochim. Biophys. Acta, 612, 85-96.
[Flanagan 1978] Flanagan, P.R.; Forstner, G.G. Purification of rat intestinal maltase/glucoamylase and its anomalous dissociation either by heat or by low pH (1978), Biochem. J., 173, 553-563.
[Chadalavada 1997] Chadalavada, D.M.; Sivakami, S. Purification and biochemical characterisation of human placental acid alpha-glucosidase (1997), Biochem. Mol. Biol. Int., 42, 1051-1061.
[Fuller 1995] Fuller, M.; van der Ploeg, A.; Reuser, A.J.J.; Anson, D.S.; Hopwood, J.J. Isolation and characterisation of a recombinant, precursor form of lysosomal acid alpha-glucosidase (1995), Eur. J. Biochem., 234, 903-909.
[Hermans 1991] Hermans, M.M.P.; Kroos, M.A.; van Beeumen, J.; Oostra, B.A.; Reuser, A.J.J. Human lysosomal alpha-glucosidase. Characterization of the catalytic site (1991), J. Biol. Chem., 266, 13507-13512.
[Reiser 1995] Reiser, V.; Gasperik, J. Purification and characterization of the cell-wall-associated and extracellular alpha-glucosidase from Saccharomyces fibuligera (1995), Biochem. J., 308, 753-760.
[Piller 1996] Piller, K.; Daniel, R.M.; Petach, H.H. Properties and stabilization of an extracellular alpha-glucosidase from the extremely thermophilic archaebacteria Thermococcus strain AN1: enzyme activity at 130¦C (1996), Biochim. Biophys. Acta, 1292, 197-205.
[Hermans 1993] Hermans, M.M.P.; Wisselaar, H.A.; Kroos, M.A.; Oostra, B.A.; Reuser, A.J.J. Human lysosomal alpha-glucosidase: functional characterization of the glycosylation sites (1993), Biochem. J., 289, 681-686.
[Yamasaki 1991] Yamasaki, Y.; Konno, H. Purification and properties of alpha-glucosidase from suspension-cultured sugar-beet cells (1991), Phytochemistry, 30, 2861-2863.
[Kita 1991] Kita, A.; Matsui, H.; Somoto, A.; Kimura, A.; Takata, M.; Chiba, S. Substrate specificity and subsite affinities of crystalline alpha-glucosidase from Aspergillus niger (1991), Agric. Biol. Chem., 55, 2327-2335.
[Silva 1995] Silva, C.P.; Terra, W.R. An alpha-glucosidase from perimicrovillar membranes of Dysdercus peruvianus (hemiptera: pyrrhocoridae) midgut cells. Purification and properties (1995), Insect Biochem. Mol. Biol., 25, 487-494.
[Nakao 1994] Nakao, M.; Nakayama, T.; Harada, M.; Kakudo, A.; Ikemoto, H.; Kobayashi, S.; Shibano, Y. Purification and characterization of a Bacillus sp. SAM1606 thermostable alpha-glucosidase with transglucosylation activity (1994), Appl. Microbiol. Biotechnol., 41, 337-343.
[Gupta 1993] Gupta, A.K.; Gautam, S.P. Purification and properties of an extracellular alpha-glucosidase from the thermophilic fungus Malbranchea sulfurea (1993), J. Gen. Microbiol., 139, 963-967.
[Janda 1997] Janda, L.; Pavelka, T.; Tichy, P.; Spizek, J.; Petricek, M. Production and properties of alpha-glucosidase from the thermotolerant bacterium Thermomonospora curvata (1997), J. Appl. Microbiol., 83, 470-476.
[Kato 2002] Kato, N.; Suyama, S.; Shirokane, M.; Kato, M.; Kobayashi, T.; Tsukagoshi, N. Novel alpha-glucosidase from Aspergillus nidulans with strong transglycosylation activity (2002), Appl. Environ. Microbiol., 68, 1250-1256.
[Nishimoto 2001] Nishimoto, M.; Kubota, M.; Tsuji, M.; Mori, H.; Kimura, A.; Matsui, H.; Chiba, S. Purification and substrate specificity of honeybee, Apis mellifera L., alpha-glucosidase III (2001), Biosci. Biotechnol. Biochem., 65, 1610-1616.
[Tanaka 2002] Tanaka, Y.; Aki, T.; Hidaka, Y.; Furuya, Y.; Kawamoto, S.; Shigeta, S.; Ono, K.; Suzuki, O. Purification and characterization of a novel fungal alpha-glucosidase from Mortierella alliacea with high starch-hydrolytic activity (2002), Biosci. Biotechnol. Biochem., 66, 2415-2423.
[Kobayashi 2003] Kobayashi, I.; Tokuda, M.; Hashimoto, H.; Konda, T.; Nakano, H.; Kitahata, S. Purification and characterization of a new type of alpha-glucosidase from Paecilomyces lilacinus that has transglucosylation activity to produce alpha-1,3- and alpha-1,2-linked oligosaccharides (2003), Biosci. Biotechnol. Biochem., 67, 29-35.
[Nashiru 2001] Nashiru, O.; Koh, S.; Lee, S.Y.; Lee, D.S. Novel alpha-glucosidase from extreme thermophile Thermus caldophilus GK24 (2001), J. Biochem. Mol. Biol., 34, 347-354.
[Ter Kuile 2000] Ter Kuile, B.H.; Hrdy, I.; Sanchez, L.B.; Muller, M. Purification and specificity of two alpha-glucosidase isoforms of the parasitic protist Trichomonas vaginalis (2000), J. Eukaryot. Microbiol., 47, 440-442.
[Taylor 2001] Taylor, M.A.; Ross, H.A.; McRae, D.; Wright, F.; Viola, R.; Davies, H.V. Copy-DNA cloning and characterisation of a potato alpha-glucosidase: expression in Escherichia coli and effects of down-regulation in transgenic potato (2001), Planta, 213, 258-264.
[Okuyama 2005] Okuyama, M.; Tanimoto, Y.; Ito, T.; Anzai, A.; Mori, H.; Kimura, A.; Matsui, H.; Chiba, S. Purification and characterization of the hyper-glycosylated extracellular alpha-glucosidase from Schizosaccharomyces pombe (2005), Enzyme Microb. Technol., 37, 472-480.
[Yamamoto 2004] Yamamoto, K.; Nakayama, A.; Yamamoto, Y.; Tabata, S. Val216 decides the substrate specificity of alpha-glucosidase in Saccharomyces cerevisiae (2004), Eur. J. Biochem., 271, 3414-3420.
[Ogawa 2006] Ogawa, M.; Nishio, T.; Minoura, K.; Uozumi, T.; Wada, M.; Hashimoto, N.; Kawachi, R.; Oku, T. Recombinant alpha-glucosidase from Aspergillus niger. Overexpression by Emericella nidulans, purification and characterization (2006), J. Appl. Glycosci., 53, 13-16.
[Ezeji 2006] Ezeji, T.C.; Bahl, H. Purification, characterization, and synergistic action of phytate-resistant alpha-amylase and alpha-glucosidase from Geobacillus thermodenitrificans HRO10 (2006), J. Biotechnol., 125, 27-38.
[Ernst 2006] Ernst, H.A.; Lo Leggio, L.; Willemoes, M.; Leonard, G.; Blum, P.; Larsen, S. Structure of the Sulfolobus solfataricus alpha-glucosidase: implications for domain conservation and substrate recognition in GH31 (2006), J. Mol. Biol., 358, 1106-1124.
[Marin 2006] Marin, D.; Linde, D.; Lobato, M.F. Purification and biochemical characterization of an alpha-glucosidase from Xanthophyllomyces dendrorhous (2006), Yeast, 23, 117-125.
[Wongchawalit 2006] Wongchawalit, J.; Yamamoto, T.; Nakai, H.; Kim, Y.M.; Sato, N.; Nishimoto, M.; Okuyama, M.; Mori, H.; Saji, O.; Chanchao, C.; Wongsiri, S.; Surarit, R.; Svasti, J.; Chiba, S.; Kimura, A. Purification and characterization of alpha-glucosidase I from Japanese honeybee (Apis cerana japonica) and molecular cloning of its cDNA (2006), Biosci. Biotechnol. Biochem., 70, 2889-2898.
[Schiraldi 2000] Schiraldi, C.; Martino, A.; Acone, M.; Di Lernia, I.; Di Lazzaro, A.; Marulli, F.; Generoso, M.; Carteni, M.; De Rosa, M. Effective production of a thermostable alpha-glucosidase from Sulfolobus solfataricus in Escherichia coli exploiting a microfiltration bioreactor (2000), Biotechnol. Bioeng., 70, 670-676.
[Tsujimoto 2007] Tsujimoto, Y.; Tanaka, H.; Takemura, R.; Yokogawa, T.; Shimonaka, A.; Matsui, H.; Kashiwabara, S.; Watanabe, K.; Suzuki, Y. Molecular determinants of substrate recognition in thermostable alpha-glucosidases belonging to glycoside hydrolase family 13 (2007), J. Biochem., 142, 87-93.
[Sim 2008] Sim, L.; Quezada-Calvillo, R.; Sterchi, E.E.; Nichols, B.L.; Rose, D.R. Human intestinal maltase-glucoamylase: crystal structure of the N-terminal catalytic subunit and basis of inhibition and substrate specificity (2008), J. Mol. Biol., 375, 782-792.
[Quezada-Calvillo 2007a] Quezada-Calvillo, R.; Robayo-Torres, C.C.; Opekun, A.R.; Sen, P.; Ao, Z.; Hamaker, B.R.; Quaroni, A.; Brayer, G.D.; Wattler, S.; Nehls, M.C.; Sterchi, E.E.; Nichols, B.L. Contribution of mucosal maltase-glucoamylase activities to mouse small intestinal starch alpha-glucogenesis (2007), J. Nutr., 137, 1725-1733.
[Giannesi 2006] Giannesi, G.C.; Polizeli, M.de L.; Terenzi, H.F.; Jorge, J.A. A novel alpha-glucosidase from Chaetomium thermophilum var. coprophilum that converts maltose into trehalose: Purification and partial characterisation of the enzyme (2006), Process Biochem., 41, 1729-1735.
[Yoshimizu 2008] Yoshimizu, M.; Tajima, Y.; Matsuzawa, F.; Aikawa, S.; Iwamoto, K.; Kobayashi, T.; Edmunds, T.; Fujishima, K.; Tsuji, D.; Itoh, K.; Ikekita, M.; Kawashima, I.; Sugawara, K.; Ohyanagi, N.; Suzuki, T.; Togawa, T.; Ohno, K.; Sakuraba, H. Binding parameters and thermodynamics of the interaction of imino sugars with a recombinant human acid alpha-glucosidase (alglucosidase alfa): insight into the complex formation mechanism (2008), Clin. Chim. Acta, 391, 68-73.
[Alarico 2008] Alarico, S.; da Costa, M.S.; Empadinhas, N. Molecular and physiological role of the trehalose-hydrolyzing alpha-glucosidase from Thermus thermophilus HB27 (2008), J. Bacteriol., 190, 2298-2305.
[Wan 2008] Wan, L.; Lee, C.C.; Hsu, C.M.; Hwu, W.L.; Yang, C.C.; Tsai, C.H.; Tsai, F.J. Identification of eight novel mutations of the acid alpha-glucosidase gene causing the infantile or juvenile form of glycogen storage disease type II (2008), J. Neurol., 255, 831-838.
[Shirai 2008] Shirai, T.; Hung, V.S.; Morinaka, K.; Kobayashi, T.; Ito, S. Crystal structure of GH13 alpha-glucosidase GSJ from one of the deepest sea bacteria (2008), Proteins, 73, 126-133.
[Hall 2009] Hall, B.G.; Pikis, A.; Thompson, J. Evolution and biochemistry of family 4 glycosidases: implications for assigning enzyme function in sequence annotations (2009), Mol. Biol. Evol., 26, 2487-2497.
[Flanagan 2009] Flanagan, J.J.; Rossi, B.; Tang, K.; Wu, X.; Mascioli, K.; Donaudy, F.; Tuzzi, M.R.; Fontana, F.; Cubellis, M.V.; Porto, C.; Benjamin, E.; Lockhart, D.J.; Valenzano, K.J.; Andria, G.; Parenti, G.; Do, H.V. The pharmacological chaperone 1-deoxynojirimycin increases the activity and lysosomal trafficking of multiple mutant forms of acid alpha-glucosidase (2009), Hum. Mutat., 30, 1683-1692.
[Kato 2011] Kato, M.; Kitajima, T.; Iefuji, H. Isolation and characterization of glucoamylase from a wastewater treatment yeast Hansenula fabianii J640, and construction of expression vector (2011), Appl. Microbiol. Biotechnol., 90, 981-987.
[Zhou 2010] Zhou, C.; Xue, Y.; Ma, Y. Enhancing the thermostability of alpha-glucosidase from Thermoanaerobacter tengcongensis MB4 by single proline substitution (2010), J. Biosci. Bioeng., 110, 12-17.
[Park 2013] Park, J.E.; Park, S.H.; Woo, J.Y.; Hwang, H.S.; Cha, J.; Lee, H. Enzymatic properties of a thermostable alpha-glucosidase from acidothermophilic crenarchaeon Sulfolobus tokodaii strain 7 (2013), J. Microbiol. Biotechnol., 23, 56-63.
[Ferrer 2005] Ferrer, M.; Golyshina, O.V.; Plou, F.J.; Timmis, K.N.; Golyshin, P.N. A novel alpha-glucosidase from the acidophilic archaeon Ferroplasma acidiphilum strain Y with high transglycosylation activity and an unusual catalytic nucleophile (2005), Biochem. J., 391, 269-276.
[Dimitrijevic 2012] Dimitrijevic, A.; Velickovic, D.; Milosavic, N.; Bezbradica, D. Specificity of maltase to maltose in three different directions of reaction: hydrolytic, vanillyl alcohol glucoside and vanillyl alcohol isomaltoside synthesis (2012), Biotechnol. Prog., 28, 1450-1456.
[Golyshina 2006] Golyshina, O.V.; Golyshin, P.N.; Timmis, K.N.; Ferrer, M. The 'pH optimum anomaly' of intracellular enzymes of Ferroplasma acidiphilum (2006), Environ. Microbiol., 8, 416-425.
[Lin 2012] Lin, A.H.; Nichols, B.L.; Quezada-Calvillo, R.; Avery, S.E.; Sim, L.; Rose, D.R.; Naim, H.Y.; Hamaker, B.R. Unexpected high digestion rate of cooked starch by the Ct-maltase-glucoamylase small intestine mucosal alpha-glucosidase subunit (2012), PLoS ONE, 7, e35473.
[Hwang 2012] Hwang, S.; Seo, S.; Park, I.; Choi, K.; Kim, D.; Cha, J. Improvement of transglycosylation efficiency using a glycosynthase mutant derived from Thermoplasma acidophilum alpha-glucosidase (2012), Korean J. Microbiol. Biotechnol., 40, 104-110 .
[Casa-Villegas 2017] Casa-Villegas, M.; Marin-Navarro, J.; Polaina, J. Synthesis of isomaltooligosaccharides by Saccharomyces cerevisiae cells expressing Aspergillus niger alpha-glucosidase (2017), ACS omega, 2, 8062-8068 .
[Ma 2017] Ma, M.; Okuyama, M.; Sato, M.; Tagami, T.; Klahan, P.; Kumagai, Y.; Mori, H.; Kimura, A. Effects of mutation of Asn694 in Aspergillus niger alpha-glucosidase on hydrolysis and transglucosylation (2017), Appl. Microbiol. Biotechnol., 101, 6399-6408 .
[Wang 2017a] Wang, J.; Li, W.; Niu, D.; Singh, S.; Lu, F.; Liu, X. Improved synthesis of isomaltooligosaccharides using immobilized alpha-glucosidase in organic-aqueous media (2017), Food Sci. Biotechnol., 26, 731-738 .
[Wang 2017b] Wang, S.; Wang, Q.; Zhou, Y.; Lu, Z.; Zhang, G.; Ma, Y. A new GH13 alpha-glucosidase from alkaliphilic Bacillus pseudofirmus 703 with both exo-alpha-1, 4-glucosidase and oligo-1, 6-glucosidase activities toward amylopectin (2017), Int. J. Biol. Macromol., 101, 973-982 .
[Kim 2017] Kim, N.R.; Jeong, D.W.; Ko, D.S.; Shim, J.H. Characterization of novel thermophilic alpha-glucosidase from Bifidobacterium longum (2017), Int. J. Biol. Macromol., 99, 594-599 .
[Zhao 2017] Zhao, N.; Xu, Y.; Wang, K.; Zheng, S. Synthesis of isomalto-oligosaccharides by Pichia pastoris displaying the Aspergillus niger alpha-glucosidase (2017), J. Agric. Food Chem., 65, 9468-9474 .
[Chen 2018] Chen, P.; Xu, R.; Wang, J.; Wu, Z.; Yan, L.; Zhao, W.; Liu, Y.; Ma, W.; Shi, X.; Li, H. Starch biotransformation into isomaltooligosaccharides using thermostable alpha-glucosidase from Geobacillus stearothermophilus (2018), PeerJ, 6, e5086 .